multiple organisms: enzymatic reactions outside pathways, EC 5.4

Source: MetaCyc

Reactions:
- UDP-β-L-arabinofuranose <=> UDP-β-L-arabinopyranose (EC 5.4.99.30; RXN-11552)
   enzyme: UDP-β-L-arabinose mutase [Arabidopsis thaliana], encoded by RGP1 (At3g02230); located in cytosol, Golgi apparatus
   enzyme: UDP-arabinopyranose mutase [Oryza sativa], encoded by UAM1 (Os03g0599800)
- (3S)-2,3-epoxy-2,3-dihydrosqualene => bauerenol (EC 5.4.99.-; RXNQT-4181)
   enzyme: bauerenol synthase, gene not recorded (protein multifunctional triterpene synthase)
   enzyme: enzyme [Arabidopsis thaliana], encoded by PEN6
- a uridine2819 in 21S rRNA => a 21S rRNA pseudouridine 2819 (EC 5.4.99.43; RXN-12498)
   enzyme: 21S rRNA pseudouridine2819 synthase [Saccharomyces cerevisiae], encoded by PUS5 (YLR165C)
- a uridine13 in tRNA => a pseudouridine13 in tRNA (EC 5.4.99.27; RXN-11841)
   enzyme: tRNA pseudouridine13 synthase [Escherichia coli], encoded by truD (b2745); located in cytosol
- (3S)-2,3-epoxy-2,3-dihydrosqualene => α-seco-amyrin (EC 5.4.99.52; RXN-12845)
   enzyme: α-seco-amyrin synthase, gene not recorded (protein multifunctional triterpene synthase)
   enzyme: alpha-seco-amyrin synthase [Arabidopsis thaliana], encoded by PEN6
- a uridine35 in tRNA => a pseudouridine35 in tRNA (EC 5.4.99.-; RXN0-7253)
   enzyme: tRNATyr pseudouridine35 synthase [Escherichia coli], encoded by rluF (b4022); located in cytosol
- uridine955/2504/2580 in 23S rRNA => a pseudouridine955/2504/2580 in 23S rRNA (EC 5.4.99.24; RXN-11838)
   enzyme: 23S rRNA pseudouridine955/2504/2580 synthase [Escherichia coli], encoded by rluC (b1086); located in cytosol
- (3S)-2,3-epoxy-2,3-dihydrosqualene => isoarborinol (EC 5.4.99.-; RXN-14392)
   enzyme: isoarborinol synthase [Oryza sativa], encoded by IAS (Q0IS49)
- a uridine2604 in 23S rRNA => a pseudouridine2604 in 23S rRNA (EC 5.4.99.21; RXN-11835)
   enzyme: 23S rRNA pseudouridine2604 synthase [Escherichia coli], encoded by rluF (b4022); located in cytosol
- 4-(phosphooxy)pentanoyl-CoA + H2O => 3-hydroxypentanoyl-CoA + phosphate (EC 5.4.4.M2; RXN-19191)
   enzyme: 4-(phosphooxy)pentanoyl-CoA phosphatase/mutase [Pseudomonas putida], encoded by lvaC (Q88J56)
- an (S-diacyl-sn-glyceryl)-L-cysteinyl-[apolipoprotein] <=> an N-acyl-[lipoprotein]-(S-acylglyceryl)-L-cysteine + H+ (EC 5.4.1.M2; RXN-18673)
   enzyme: lipoprotein intramolecular transacylase [Bacillus cereus], encoded by lit (Q813T3)
- a uridine32 in tRNA => a pseudouridine32 in tRNA (EC 5.4.99.28; RXN-11842)
   enzyme: tRNA pseudouridine32 synthase [Escherichia coli], encoded by rluA (b0058); inhibited by a RNA containing 5-fluorouridine; located in cytosol
- (3S)-2,3-epoxy-2,3-dihydrosqualene => β-seco-amyrin (EC 5.4.99.54; RXN-12846)
   enzyme: β-seco-amyrin synthase, gene not recorded (protein multifunctional triterpene synthase)
   enzyme: beta-seco-amyrin synthase [Arabidopsis thaliana], encoded by PEN6
- (3S)-2,3-epoxy-2,3-dihydrosqualene => (17Z)-protosta-17(20),24-dien-3β-ol (EC 5.4.99.32; RXN-12329)
   enzyme: (17Z)-protosta-17(20),24-dien-3β-ol synthase [Aspergillus fumigatus], encoded by PdsA (AFUA_4G14770)
- a uridine31 in tRNA => a pseudouridine31 in tRNA (EC 5.4.99.42; RXN-12499)
   enzyme: tRNA pseudouridine31 synthase [Saccharomyces cerevisiae], encoded by PUS6 (YGR169C)
- (S)-2-aceto-2-hydroxybutanoate <=> (R)-3-hydroxy-3-methyl-2-oxopentanoate (EC 5.4.99.3; RXN-14106)
   enzyme: 2-aceto-2-hydroxy-butanoate, gene not recorded (protein 2-acetolactate mutase)
- a uridine55 in tRNA => a pseudouridine55 in tRNA (EC 5.4.99.25; RXN-11839)
   enzyme: tRNA pseudouridine55 synthase [Pyrococcus furiosus], encoded by pus10 (PF1139)
   enzyme: tRNA pseudouridine55 synthase [Escherichia coli], encoded by truB (b3166); located in cytosol
- (3S)-2,3-epoxy-2,3-dihydrosqualene => achilleol B (EC 5.4.99.48; RXN-12843)
   enzyme: achilleol B synthase [Oryza sativa], encoded by LOC_Os11g18194 (Os11g0285000)
- L-phenylalanine <=> (3S)-β-phenylalanine (EC 5.4.3.11; RXN-13649)
   enzyme: phenylalanine aminomutase [(S)-β-phenylalanine-forming] [Pantoea agglomerans], encoded by admH (Q84FL5); cofactors: 3,5-dihydro-5-methylidene-4H-imidazol-4-one
- α-lactose <=> allolactose (EC 5.4.1.-; RXN0-5363)
   enzyme: β-galactosidase [Escherichia coli], encoded by lacZ (b0344); located in cytosol
- uridine2605 in 23S rRNA => a pseudouridine2605 in 23S rRNA (EC 5.4.99.22; RXN-11836)
   enzyme: 23S rRNA pseudouridine2605 synthase [Escherichia coli], encoded by rluB (b1269); located in cytosol
- L-lysine <=> (R)-β-lysine (EC 5.4.3.-; RXN0-5192)
   enzyme: lysine 2,3-aminomutase [Escherichia coli], encoded by epmB (b4146); cofactors: S-adenosyl-L-methionine, a [4Fe-4S] iron-sulfur cluster, pyridoxal 5'-phosphate; located in cytosol
- a uridine516 in 16S rRNA => a 16S rRNA pseudouridine516 (EC 5.4.99.19; RXN-11833)
   enzyme: 16S rRNA pseudouridine516 synthase [Escherichia coli], encoded by rsuA (b2183); located in cytosol
- a uridine38-40 in tRNA => a pseudouridine38-40 in tRNA (EC 5.4.99.12; TRNA-PSEUDOURIDINE-SYNTHASE-I-RXN)
   enzyme: tRNA pseudouridine38-40 synthase [Escherichia coli], encoded by truA (b2318); inhibited by tRNA (competitive); located in cytosol
- a uridine54 in tRNA => a pseudouridine54 in tRNA (EC 5.4.99.-; RXN-12501)
   enzyme: tRNA pseudouridine54 synthase [Pyrococcus furiosus], encoded by pus10 (PF1139)
- uridine746 in 23S rRNA => a pseudouridine746 in 23S rRNA (EC 5.4.99.29; RXN-11843)
   enzyme: 23S rRNA pseudouridine746 synthase [Escherichia coli], encoded by rluA (b0058); located in cytosol
- (3S)-2,3-epoxy-2,3-dihydrosqualene => camelliol C (EC 5.4.99.38; RXN-12330)
   enzyme: camelliol C synthase [Arabidopsis thaliana], encoded by CAMS1 (At1g78955)
- 2Z-geranylfarnesol => 18-episcalar-17(25)-en-19-ol (EC 5.4.99.-; RXN-15760)
   enzyme: 18-episcalar-17(25)-en-19-ol synthase [Alicyclobacillus acidocaldarius], encoded by shc (Aaci_2443)
- 3-hydroxyaminophenol <=> aminohydroquinone (EC 5.4.4.3; 5.4.4.3-RXN)
   enzyme: 3-(hydroxyamino)phenol mutase [Ralstonia eutropha], encoded by Reut_A2057
- mitochondrial tRNA uridine 27/28 => mitochondrial tRNA pseudouridine 27/28 (EC 5.4.99.44; RXN-12497)
   enzyme: mitochondrial tRNA pseudouridine27/28 synthase [Saccharomyces cerevisiae], encoded by PUS2 (YGL063W)
- a uridine65 in tRNA => a pseudouridine65 in tRNA (EC 5.4.99.26; RXN-11840)
   enzyme: tRNA pseudouridine65 synthase [Escherichia coli], encoded by truC (b2791); located in cytosol
- (3S)-2,3-epoxy-2,3-dihydrosqualene => tirucalla-7,24-diene-3β-ol (EC 5.4.99.56; RXN-12326)
   enzyme: tirucalla-7,24-diene-3β-ol synthase [Arabidopsis thaliana], encoded by PEN3 (At5g36150)
- all-trans-geranylfarnesol => scalar-17(25)-en-19-ol (EC 5.4.99.-; RXN-15757)
   enzyme: scalar-17(25)-en-19-ol synthase [Alicyclobacillus acidocaldarius], encoded by shc (Aaci_2443)
- a 23S rRNA uridine1911/1915/1917 => a pseudouridine1911/1915/1917 in 23S rRNA (EC 5.4.99.23; RXN-11837)
   enzyme: 23S rRNA pseudouridine1911/1915/1917 synthase [Escherichia coli], encoded by rluD (b2594); located in cytosol
- uridine2457 in 23S rRNA => a pseudouridine2457 in 23S rRNA (EC 5.4.99.20; RXN-11834)
   enzyme: 23S rRNA pseudouridine2457 synthase [Escherichia coli], encoded by rluE (b1135); located in cytosol
- L-glutamate <=> β-glutamate (EC 5.4.3.9; RXN-13569)
   enzyme: glutamate 2,3-aminomutase [Clostridioides difficile 630], encoded by kamA (CD630_22520); cofactors: pyridoxal 5'-phosphate, a [4Fe-4S] iron-sulfur cluster
- (S)-2-acetolactate <=> 3-hydroxy-3-methyl-2-oxobutanoate (EC 5.4.99.3; 2-ACETOLACTATE-MUTASE-RXN)
   enzyme: 2-acetolactate mutase, gene not recorded
